CSNK1E: innate immunity interactions
Curated in InnateDB. Organism: Homo sapiens.

APP physically associates with CSNK1E (physical association). protein array, PMID 21832049